Organism: Vibrio cholerae

Member: Probable sucrose-6-phosphate hydrolase, UniProt Q56660, EC 3.2.1.26
  Hydrolysis of terminal non-reducing beta-D-fructofuranoside residues in beta-D-fructofuranosides.
  Location: Cytoplasm

Pathway: sucrose metabolism (glycan biosynthesis) in Vibrio cholerae.
